Integrated proteome data onto a simplified metabolic network
Comparative Proteomic Analysis of saccharopolyspora spinosa SP06081 and PR2 strains reveals the differentially expressed proteins correlated with the increase of spinosad yield. Yushuang Luo, et al. Proteome Sci. 2011;9:40-40. PMC3149565, F5

Integrated proteome data onto a simplified metabolic network. I: TCA cycle; II: Glycolysis;III: SAM degradation pathway. Pathways and corresponding enzymes were identified from Swiss-Prot and TrEMBL databases, and only major reactions in each pathway are shown. Protein names are provided in Additional file 5: Table S6. Up or down arrows show the up- or down-regulation of proteins in PR2 strain, respectively. Abbreviations: PDGE1β, pyruvate dehydrogenase E1 component beta subunit; PEP, phosphoenolpyruvate; G6P, glucose-6-phosphate; RL5P, ribulose 5-phosphate; SAH, S-adenosyl-homocysteine; PFK, 6-phosphofructokinase; PK, pyruvate kinase; GAPDH, glyceraldehyde 3-phosphate dehydrogenase; MMSAD, methylmalonate semialdehyde dehydrogenase (acylating); GS, glutamine synthetase; CS, citrate synthase; ACAT, acetyl-CoA acetyltransferase; MHM, 5-methyltetrahydropteroyltriglutamate-homocysteine methyltransferase; SCS, succinyl-CoA synthetase subunit alpha; UPS, uroporphyrinogen III synthetase; SAM, S-adenosylmethionine; PKS, polyketide synthase; L-Met, L-methionine; CoA, coenzyme A; NAD+, nicotinamide adenine dinucleotide; NADH, reduced form of nicotinamide adenine dinucleotide; NADP+, nicotinamide adenine dinucleotide phosphate; NADPH, reduced form of nicotinamide adenine dinucleotide phosphate.
